Data on one enzyme class from the literature (BRENDA) (part 1 of 2)
Reaction: ATP + H2O + quaternary amine-[quaternary amine-binding protein][side 1] = ADP + phosphate + quaternary amine[side 2] + [quaternary amine-binding protein][side 1]

Barron, A.; Jung, J.U.; Villarejo, M. Purification and characterization of a glycine betaine binding protein from Escherichia coli (1987), J. Biol. Chem., 262, 11841-11846.
Organisms: Escherichia coli
Substrates and products: ATP + H2O + glycine betaine/out -> ADP + phosphate + glycine betaine/in
Localisation: periplasm (glycine betaine binding protein)
Subunits: the periplasmic glycine betaine binding protein has a MW of 31000 Da as determined by SDS-PAGE and 35000 Da as determined by gel filtration
Purification: glycine betaine binding protein

Van der Heide, T.; Poolman, B. Osmoregulated ABC-transport system of Lactococcus lactis senses water stress via changes in the physical state of the membrane (2000), Proc. Natl. Acad. Sci. USA, 97, 7102-7106.
Organisms: Bacillus subtilis, Lactococcus lactis, Lactococcus lactis OpuA
Natural substrates and products: ATP + H2O + glycine betaine/out -> ADP + phosphate + glycine betaine/in [Bacillus subtilis]; ATP + H2O + glycine betaine/out -> ADP + phosphate + glycine betaine/in (a transmembrane osmotic gradient, outside hyperosmotic relative to the inside, of both ionic and nonionic compounds is able to osmotically activate OpuA. OpuA can act both as osmosensor and osmoregulator) [Lactococcus lactis, Lactococcus lactis OpuA]
Substrates and products: ATP + H2O + glycine betaine/out -> ADP + phosphate + glycine betaine/in [Lactococcus lactis, Lactococcus lactis OpuA]
Metals and ions: high osmolarity activates [Bacillus subtilis, Lactococcus lactis]
Subunits: the glycine betaine transport system consitsts of an ATP-binding/hydrolyzing subunit, OpuAAA and a protein OpuABC that contains both the translocator and the substrate binding domain. The enzyme is composed of five proteins or domains [Lactococcus lactis]

May, G.; Faatz, E.; Villarejo, M.; Bremer, E. Binding protein dependent transport of glycine betaine and its osmotic regulation in Escherichia coli K12 (1986), Mol. Gen. Genet., 205, 225-233.
Organisms: Escherichia coli
Natural substrates and products: ATP + H2O + glycine betaine/out -> ADP + phosphate + glycine betaine/in (accumulation of glycine betaine which functions as an osmoprotectant, the glycine betaine transport system is osmotically regulated at the level of gene expression and at the level of transport activity)
Substrates and products: ATP + H2O + glycine betaine/out -> ADP + phosphate + glycine betaine/in
Metals and ions: high osmolarity activates
Cloning: cloning of the regulatory region of the glycine betaine transport system

Kempf, B.; Bremer, E. OpuA, an osmotically regulated binding protein-dependent transport system for the osmoprotectant glycine betaine in Bacillus subtilis (1995), J. Biol. Chem., 270, 16701-16713.
Organisms: Bacillus subtilis, Bacillus subtilis OpuA
Natural substrates and products: ATP + H2O + glycine betaine/out -> ADP + phosphate + glycine betaine/in (expression of the opuA operon is under osmotic control) [Bacillus subtilis, Bacillus subtilis OpuA]
Substrates and products: ATP + H2O + glycine betaine/out -> ADP + phosphate + glycine betaine/in [Bacillus subtilis, Bacillus subtilis OpuA]
Post-translational modification: lipoprotein (strong indication that OpuAC is a lipoprotein with an amino-terminal Cys-lipid anchor for the mature protein) [Bacillus subtilis]
Cloning: opuA [Bacillus subtilis]

Kempf, B.; Gade, J.; Bremer, E. Lipoprotein from the osmoregulated ABC transport system OpuA of Bacillus subtilis: purification of the glycine betaine binding protein and characterization of a functional lipidless mutant (1997), J. Bacteriol., 179, 6213-6220.
Organisms: Bacillus subtilis
Natural substrates and products: ATP + H2O + glycine betaine/out -> ADP + phosphate + glycine betaine/in
Post-translational modification: lipoprotein (OpuA is a lipoprotein, the lipidless OpuAC-3 protein is held in the cytoplasmic membrane of Bacillus subtilis via its uncleaved hydrophobic signal peptide)
Subunits: the transport system consists of an ATPase, OpuAA, an integral membrane protein OpuAB and a hydrophilic polypeptide OpuAC

Obis, D.; Guillot, A.; Gripon, J.C.; Renault, P.; Bolotin, A.; Mistou, M.Y. Genetic and biochemical characterization of a high-affinity betaine uptake system (BusA) in Lactococcus lactis reveals a new functional organization within bacterial ABC transporters (1999), J. Bacteriol., 181, 6238-6246.
Organisms: Lactococcus lactis, Lactococcus lactis OpuA
Natural substrates and products: ATP + H2O + glycine betaine/out -> ADP + phosphate + glycine betaine/in (enzyme is involved in cytoplasmic accumulation of exogenous betaine which has osmoprotective properties, transcription of busA is strongly regulated by the external osmolarity of the medium) [Lactococcus lactis, Lactococcus lactis OpuA]
Substrates and products: ATP + H2O + betaine/out -> ADP + phosphate + betaine/in [Lactococcus lactis, Lactococcus lactis OpuA]; ATP + H2O + glycine betaine/out -> ADP + phosphate + glycine betaine/in [Lactococcus lactis, Lactococcus lactis OpuA]
KM: 0.0017 mM for betaine [Lactococcus lactis]
Subunits: x * 45679, BusAA + x * 61966, BusAB + x * ?, BusAC, calculation from nucleotide sequence [Lactococcus lactis]
Molecular weight: 45679 Da (x * 45679, BusAA + x * 61966, BusAB + x * ?, BusAC, calculation from nucleotide sequence) [Lactococcus lactis]; 61966 Da (x * 45679, BusAA + x * 61966, BusAB + x * ?, BusAC, calculation from nucleotide sequence) [Lactococcus lactis]

Gerhardt, P.N.; Tombras Smith, L.; Smith, G.M. Osmotic and chill activation of glycine betaine porter II in Listeria monocytogenes membrane vesicles (2000), J. Bacteriol., 182, 2544-2550.
Organisms: Listeria monocytogenes
Natural substrates and products: ATP + H2O + glycine betaine/out -> ADP + phosphate + glycine betaine/in (enzyme is responsible for the cold-activated and osmotically activated glycine betaine transport)
Substrates and products: ATP + H2O + glycine betaine/out -> ADP + phosphate + glycine betaine/in
KM: 0.0012 mM for glycine betaine (at 30°C in presence of 300 mM KCl); 0.0029 mM for glycine betaine (at 30°C in presence of 600 mM sucrose); 0.0157 mM for glycine betaine (at 4°C, no additions)
Localisation: membrane
Temperature optimum: 20 °C (30°C, 300 mM KCl); 30 °C (30°C, 600 mM sucrose)
Temperature range: 10-35 °C (10°C: about 45% of maximal activity, 35°C: about 55% of maximal activity, at 30 mM KCl); 15-40 °C (about 45% of maximal activity at 15°C and at 40°C, at 600 mM sucrose)
Thermal stability: enzyme is activated by decreasing temperature within the range of 15°C to 4°C

Ko, R.; Smith, L.T. Identification of an ATP-driven, osmoregulated glycine betaine transport system in Listeria monocytogenes (1999), Appl. Environ. Microbiol., 65, 4040-4048.
Organisms: Listeria monocytogenes
Natural substrates and products: ATP + H2O + glycine betaine/out -> ADP + phosphate + glycine betaine/in (the ability of the food-borne pathogen Listeria monocytogenes to tolerate environments of elevated osmolarity and reduced temperature is due in part to the transport and accumulation of the osmolyte glycine betaine by the glycine betaine transport system)
Substrates and products: ATP + H2O + glycine betaine/out -> ADP + phosphate + glycine betaine/in
Metals and ions: Na+ (osmotically activated but does not require high concentrations for activity)
Cloning: expression in Escherichia coli

Kappes, R.M.; Kempf, B.; Bremer, E. Three transport systems for the osmoprotectant glycine betaine operate in Bacillus subtilis: characterization of OpuD (1996), J. Bacteriol., 178, 5071-5079.
Organisms: Bacillus subtilis
Natural substrates and products: ATP + H2O + glycine betaine/out -> ADP + phosphate + glycine betaine/in (high osmolarity stimulates de novo synthesis of OpuD and activates preeixisting OpuD proteins to achieve maximal glycine betaine uptake activity)
Substrates and products: ATP + H2O + glycine betaine/out -> ADP + phosphate + glycine betaine/in
Metals and ions: high osmolarity activates
KM: 0.0024 mM for glycine betaine (OpuA); 0.0051 mM for glycine betaine (OpuC, without NaCl); 0.006 mM for glycine betaine (OpuC, in presence of 0.4 M NaCl); 0.0095 mM for glycine betaine (OpuD, without NaCl); 0.013 mM for glycine betaine (OpuD, in presence of 0.4 M NaCl)
Subunits: x * 56130, calculation from nucleotide sequence
Molecular weight: 56130 Da (x * 56130, calculation from nucleotide sequence)
Cloning: opuD

van der Heide, T.; Stuart, M.C.A.; Poolman, B. On the osmotic signal and osmosensing mechanism of an ABC transport system for glycine betaine (2001), EMBO J., 20, 7022-7032.
Organisms: Lactococcus lactis
Reaction and mechanism: ATP + H2O + quaternary amine-[quaternary amine-binding protein][side 1] = ADP + phosphate + quaternary amine[side 2] + [quaternary amine-binding protein][side 1] (the osmotic activation of the transporter is set by the bulk charge in the lipid headgroup region of the membrane, indicating that electrostatic interactions between lipids and the transporter are intrinsic to the osmosensing mechanism)
Substrates and products: ATP + H2O + glycine betaine/out -> ADP + phosphate + glycine betaine/in
Metals and ions: K2SO4 (100 mosmol/kg osmolality, stimulates OpuA activity); K3PO4 (100 mosmol/kg osmolality, pH 7.0, stimulates OpuA activity. 200 mM, stimulates ATPase activity); KCl (100 mM, activates OpuA instantaneous and reversible); Na2SO4 (100 mosmol/kg osmolality, stimulates OpuA activity); NaCl (100 mosmol/kg osmolality, stimulates OpuA activity); Sodium phosphate (100 mosmol/kg osmolality, pH 7.0, stimulates OpuA activity)
Activators (+): anionic lipids (absence of phosphatidylglycerol and/or phosphatidylserine results in trapping of the protein in an inactive state); glycerol (at 270 mM, the amount of glycine betaine taken up after 30 seconds is 30% higher than that of the iso-osmotic control sample); sucrose and D-fructose have no effects on OpuA activity; phosphatidylethanolamine (non-bilayer lipid essential for high activity of OpuA)
Inhibitors (-): K3PO4 (above 200 mM, inhibits ATPase activity); Tetracaine (low concentrations of the cationic amphipath decrease the activation of OpuA)
Specific activity: 0.005 µmol/min/mg (ATPase activity, pH 7.0, 200 mM K3PO4, 360 mosmol/kg); 0.009 µmol/min/mg (ATPase activity, pH 7.0, 50 mM K3PO4, 290 mM sucrose, 450 mosmol/kg); 0.018 µmol/min/mg (ATPase activity, pH 7.0, 50 mM K3PO4, 90 mosmol/kg); 0.023 µmol/min/mg (ATPase activity, pH 7.0, 100 mM K3PO4, 180 mosmol/kg); 0.095 µmol/min/mg (ATPase activity, pH 7.0, 50 mM K3PO4, 200 mM NaCl, 450 mosmol/kg); 0.099 µmol/min/mg (ATPase activity, pH 7.0, 50 mM K3PO4, 200 mM KCl, 450 mosmol/kg); 0.117 µmol/min/mg (ATPase activity, pH 7.0, 150 mM K3PO4, 270 mosmol/kg); 0.124 µmol/min/mg (ATPase activity, pH 7.0, 350 mM K3PO4, 630 mosmol/kg); 0.146 µmol/min/mg (ATPase activity, pH 7.0, 250 mM K3PO4, 450 mosmol/kg); 0.148 µmol/min/mg (ATPase activity, pH 7.0, 50 mM K3PO4, 160 mM K2SO4, 450 mosmol/kg); 0.18 µmol/min/mg (ATPase activity, pH 7.0, 200 mM K3PO4, 360 mosmol/kg)
Localisation: membrane
Purification: affinity chromatography of solubilized membranes

Biemans-Oldehinkel, E.; Poolman, B. On the role of the two extracytoplasmic substrate-binding domains in the ABC transporter OpuA (2003), EMBO J., 22, 5983-5993.
Organisms: Lactococcus lactis, Lactococcus lactis NZ9000
Reaction and mechanism: ATP + H2O + quaternary amine-[quaternary amine-binding protein][side 1] = ADP + phosphate + quaternary amine[side 2] + [quaternary amine-binding protein][side 1] (a single substrate binding domain per dimeric translocator complex is sufficient and minimally needed for transport. Within the complex with two substrate binding domains, the two domains interact in a cooperative manner and enhance the transport capacity) [Lactococcus lactis]
Substrates and products: ATP + H2O + glycine betaine/out -> ADP + phosphate + glycine betaine/in [Lactococcus lactis, Lactococcus lactis NZ9000]
Metals and ions: Mg2+ (9 mM MgATP2- in the outside of the membranes activates OpuA) [Lactococcus lactis]
KM: 0.0019 mM for glycine betaine (30ºC, pH 7.0, wild type/substrate binding domain-less mutant heterodimer) [Lactococcus lactis]; 0.0019 mM for glycine betaine (30ºC, pH 7.0, wild type/W484C heterodimer) [Lactococcus lactis]; 0.0025 mM for glycine betaine (30ºC, pH 7.0, wild type enzyme) [Lactococcus lactis]
Localisation: membrane [Lactococcus lactis]
Variants: substrate binding domain-less mutant [Lactococcus lactis]; W484C (mutant with 10fold increased KM for glycine betaine than the wild type enzyme) [Lactococcus lactis]
Subunits: dimeric OpuA is 220000 Da [Lactococcus lactis]
Molecular weight: the OpuA component of the wild-type enzyme runs at a lower molecular weight than that of W484C and the substrate binding domain-less mutant [Lactococcus lactis]
Purification: affinity chromatography and size-exclusion chromatography of solubilized membrane fractions [Lactococcus lactis]

Horn, C.; Bremer, E.; Schmitt, L. Nucleotide dependent monomer/dimer equilibrium of OpuAA, the nucleotide-binding protein of the osmotically regulated ABC transporter OpuA from Bacillus subtilis (2003), J. Mol. Biol., 334, 403-419.
Organisms: Bacillus subtilis
Reaction and mechanism: ATP + H2O + quaternary amine-[quaternary amine-binding protein][side 1] = ADP + phosphate + quaternary amine[side 2] + [quaternary amine-binding protein][side 1] (OpuA is an osmoprotectant uptake system which imports glycine and betaine. It consists of three components, the ATPase OpuAA, the integral membrane protein OpuAB and the extracellular substrate binding domain OpuAC. The ABC transporter couples ATP hydrolysis with substrate translocation across the membrane in a vectorial manner)
Substrates and products: ADP + H2O -> AMP + phosphate (OpuAA protein, ATPase activity); AMP + H2O -> adenine + phosphate (OpuAA protein, ATPase activity, similar substrate affinities to monomeric and dimeric states); ATP + H2O -> ADP + phosphate (OpuAA protein, ATPase activity); ATP + H2O + betaine/out -> ADP + phosphate + betaine/in
KM: 0.25 mM for ATP (22ºC, pH 8.0, 0.15 M NaCl, monomeric and dimeric OpuAA); 0.45 mM for ATP (22ºC, pH 8.0, 1 M NaCl, monomeric OpuAA); 1.3 mM for ATP (22ºC, pH 8.0, 1 M NaCl, dimeric OpuAA); 5.4 mM for ATP (22ºC, pH 8.0, 1 M KCl, monomeric OpuAA)
kcat: 0.004 s-1 for ATP (22ºC, pH 8.0, 0.15 M NaCl, monomeric and dimeric OpuAA); 0.004 s-1 for ATP (22ºC, pH 8.0, 1 M NaCl, dimeric OpuAA); 0.038 s-1 for ATP (22ºC, pH 8.0, 1 M NaCl, monomeric OpuAA); 0.25 s-1 for ATP (22ºC, pH 8.0, 1 M KCl, monomeric OpuAA)
Localisation: cytosol (OpuAA, a nucleotide binding protein of the OpuA transporter); membrane
Variants: E171Q (the monomer is the preferred species for the nucleotide-free state in solution)
Subunits: monomer (1 * 65000, gel filtration); a peak of 150000 corresponds to dimeric OpuAA
Molecular weight: 47700 Da (OpuAA monomer, calculated from cDNA); 65000 Da (OpuAA, gel filtration); 95400 Da (OpuAA dimer, calculated from cDNA)
Stability: both monomeric and dimeric OpuA species are stabilized at 1 M NaCl; OpuAA forms a stable dimer in the nucleotide-free state in solution
Cloning: expression of OpuAA protein in Escherichia coli
Purification: OpuAA, purified to homogeneity, affinity chromatography and gel filtration

Patzlaff, J.S.; van der Heide, T.; Poolman, B. The ATP/substrate stoichiometry of the ATP-binding cassette (ABC) transporter OpuA (2003), J. Biol. Chem., 278, 29546-29551.
Organisms: Lactococcus lactis, Lactococcus lactis NZ9000
Reaction and mechanism: ATP + H2O + quaternary amine-[quaternary amine-binding protein][side 1] = ADP + phosphate + quaternary amine[side 2] + [quaternary amine-binding protein][side 1] (the mechanistica stoichiometry is 2) [Lactococcus lactis]
Substrates and products: ATP + H2O + glycine betaine/out -> ADP + phosphate + glycine betaine/in (no efflux of glycine betaine is observed in the absence of ATP) [Lactococcus lactis, Lactococcus lactis NZ9000]; carnitine is no substrate for the enzyme [Lactococcus lactis, Lactococcus lactis NZ9000]
Metals and ions: Mg2+ (significant reduction of glycine betaine efflux when 6 mM ADP/Mg2+ is added to the reaction) [Lactococcus lactis]
Inhibitors (-): ADP (inhibits ATPase activity) [Lactococcus lactis]; the enzyme is not inhibited by 400 mM glycine betaine on the trans side of the membrane. The enzyme is not inhibited by 250 mM carnitine [Lactococcus lactis]
Ki: 12 mM for ADP (30ยบC) [Lactococcus lactis]
KM: 3 mM for ATP (30ยบC) [Lactococcus lactis]
Localisation: membrane [Lactococcus lactis]

Romeo, Y.; Obis, D.; Bouvier, J.; Guillot, A.; Fourçans, A.; Bouvier, I.; Gutierrez, C.; Mistou, MY. Osmoregulation in Lactococcus lactis: BusR, a transcriptional repressor of the glycine betaine uptake system BusA (2003), Mol. Microbiol., 47, 1135-1147.
Organisms: Lactococcus lactis
Reaction and mechanism: ATP + H2O + quaternary amine-[quaternary amine-binding protein][side 1] = ADP + phosphate + quaternary amine[side 2] + [quaternary amine-binding protein][side 1] (busA locus encodes the glycine betaine uptake system, which expression is reduced by overexpression of busR gene encoding a DNA binding protein)
Substrates and products: ATP + H2O + betaine/out -> ADP + phosphate + betaine/in
Inhibitors (-): BusR (acts as a repressor of busA transcription); NaCl (0.5 M, inhibits)
Localisation: membrane
Cloning: expression in Escherichia coli

Wemekamp-Kamphuis, H.H.; Sleator, R.D.; Wouters, J.A.; Hill, C.; Abee, T. Molecular and physiological analysis of the role of osmolyte transporters BetL, Gbu, and OpuC in growth of Listeria monocytogenes at low temperatures (2004), Appl. Environ. Microbiol., 70, 2912-2918.
Organisms: Listeria monocytogenes, Listeria monocytogenes LO28
Variants: mutants LO28deltaB, LO28deltaC, LO28deltaG, LO28deltaBG, LO28deltaCG, LO28deltaBCG, LO28deltaBCGsoe, LO28deltaBCGB, deletion of osmolyte transporters reduces growth at low temperatures [Listeria monocytogenes]
Application: betaine and carnitine transport upon low temperature exposure is mediated via three osmolyte transporters including OpuC, carnitine uptake for cryoprotective purposes, OpuB shows no significant contribution to listeral chill tolerance [Listeria monocytogenes]

Laloknam, S.; Tanaka, K.; Buaboocha, T.; Waditee, R.; Incharoensakdi, A.; Hibino, T.; Tanaka, Y.; Takabe, T. Halotolerant cyanobacterium Aphanothece halophytica contains a betaine transporter active at alkaline pH and high salinity (2006), Appl. Environ. Microbiol., 72, 6018-6026.
Organisms: Aphanothece halophytica
Substrates and products: ATP + H2O + betaine/out -> ADP + phosphate + betaine/in
Metals and ions: K+, Li+, Cs+, Rb+, NH4+, Ca2+, and Mg2+ show no effect; Na+ (enhances betaine uptake rates)
Activators (+): sucrose and sorbitol show no effect
Inhibitors (-): Betaine aldehyde (weakly inhibits betaine uptake); choline (slightly inhibits betaine uptake); betaine uptake not inhibited by gamma-aminobutyric acid, proline, glutamate, aspartate, glutamine, asparagine, glycine, sarcosine, dimethylglycine, lysine, histidine, alanine, leucine, isoleucine, serine, cysteine, threonine, valine, phenylalanine, tryptophan, and methionine
KM: 0.00832 mM for betaine (Aphanothece halophytica cells supplemented with 0.5 M NaCl); 0.00941 mM for betaine (Aphanothece halophytica cells supplemented with 2.0 M NaCl); 0.0608 mM for betaine (at pH 8.5, Aphanothece halophytica cells); 0.0834 mM for betaine (at pH 7.0, Aphanothece halophytica cells); 0.0919 mM for betaine (at pH 8.5, BetTA.halophytica expressing MKH13 cells); 0.128 mM for betaine (at pH 7.0, BetTA.halophytica expressing MKH13 cells); 0.143 mM for betaine (at pH 5.5, Aphanothece halophytica cells); 0.272 mM for betaine (at pH 5.5, BetTA.halophytica expressing MKH13 cells)
Molecular weight: 64660 Da (calculated from sequence analysis)
pH optimum: 9 (for betaine uptake in Aphanothece halophytica cells)
pH range: 5.5-9
Cloning: cloned into pApBetT, transfered to Escherichia coli and then to MKH13 cells, overexpression in freshwater Synechococcus sp. strain PCC7942 cells
Application: Na+-betaine symporter that contributes to the salt stress tolerance at alkaline pH

Horn, C.; Bremer, E.; Schmitt, L. Functional overexpression and in vitro re-association of OpuA, an osmotically regulated ABC-transport complex from Bacillus subtilis (2005), FEBS Lett., 579, 5765-5768.
Organisms: Bacillus subtilis
Substrates and products: ATP + H2O -> ADP + phosphate; ATP + H2O + glycine betaine/out -> ADP + phosphate + glycine betaine/in
Localisation: membrane
Cloning: transmembrane subunits cloned into vector pBAD33 or pET21a, expression in Escherichia coli
Purification: isolated transmembrane subunits purified by Strep-tag affinity purification
Application: functional re-association of a substrate-binding protein-dependent ABC-transporter starting from the isolated subunits

Holtmann, G.; Bremer, E. Thermoprotection of Bacillus subtilis by exogenously provided glycine betaine and structurally related compatible solutes: involvement of Opu transporters (2004), J. Bacteriol., 186, 1683-1693.
Organisms: Bacillus subtilis
Variants: mutant strain RMKB24, lacking OpuA, OpuC, and OpuD, is not protected by glycine betaine from the detrimental effects of high temperature, mutant strains RMKB34, RMKB22, and RMKB33, which express only one of the glycine betaine transporters, are protected from heat stress
Temperature range: 37-52 °C (reduced growth rate at higher temperatures, addition of 1 mM glycine betaine, homobetaine, carnitine, butyrobetaine, crotonobetaine, DMSP, choline, or glutamate have a clear thermoprotective effect at 52°C, heat protectants are taken up under heat stress via the OpuA, OpuC, and OpuD transporters, despite the strongly reduced glycine betaine transport rate at 52°C, substantial glycine betaine accumulation, but it is not increased in comparison to cells grown at 37°C, thermoprotection by glutamate does not depend on an increased cellular pool of this amino acid)

Cetin, M.S.; Zhang, C.; Hutkins, R.W.; Benson, A.K. Regulation of transcription of compatible solute transporters by the general stress sigma factor, sigmaB, in Listeria monocytogenes (2004), J. Bacteriol., 186, 794-802.
Organisms: Listeria monocytogenes, Listeria monocytogenes 10403S
Cloning: into the pTOPO vector [Listeria monocytogenes]
Application: molecular biology (opuC gene is transcribed exclusively from a sigmaB-dependent promoter, transcripts originating from the sigmaB-dependent opuC accumulate substantially after osmotic upshift but are minimal after temperature upshift or ethanol stress) [Listeria monocytogenes]

Mahmood, N.A.; Biemans-Oldehinkel, E.; Patzlaff, J.S.; Schuurman-Wolters, G.K.; Poolman, B. Ion specificity and ionic strength dependence of the osmoregulatory ABC transporter OpuA (2006), J. Biol. Chem., 281, 29830-29839.
Organisms: Lactococcus lactis, Lactococcus lactis IL1403
Substrates and products: ATP + H2O + glycine betaine/out -> ADP + phosphate + glycine betaine/in [Lactococcus lactis, Lactococcus lactis IL1403]
Metals and ions: Ba2+ (bivalent cations more effective activators than monovalent cations) [Lactococcus lactis]; K+ (maximal enzyme activity reached with 250 mM KCl, no further effect in the presence of the protonophore SF6847) [Lactococcus lactis]; Li+ [Lactococcus lactis]; Mg2+ (bivalent cations more effective activators than monovalent cations) [Lactococcus lactis]; Na+ [Lactococcus lactis]; NH4+ (less effective than KCl, in the presence of the protonophore SF6847 much more effective) [Lactococcus lactis]
Activators (+): dioleoyl-phosphatidylglycerol (needed for full osmoregulatory activity) [Lactococcus lactis]; Tetracaine (instantaneously activates inside-out oriented OpuA, reconstitued in membranes with 40% of anionic lipid, 1mM equally effective than 0.2 mM KCl) [Lactococcus lactis]
Inhibitors (-): Cs+ (potent inhibitor) [Lactococcus lactis]; Rb+ (potent inhibitor) [Lactococcus lactis]
Localisation: membrane [Lactococcus lactis]
Variants: OpuAdelta12, anionic tail deletion mutant, Rb+ and Cs+ no longer inhibitory, more K+ needed for activation than for the wild-type [Lactococcus lactis]
Purification: by Ni2+-nitrilotriacetic acid resin [Lactococcus lactis]
Application: the cystathionine beta-synthase module in OpuA constitutes the ionic strength sensor whose activity is modulated by the C-terminal anionic tail [Lactococcus lactis]

Horn, C.; Sohn-Boesser, L.; Breed, J.; Welte, W.; Schmitt, L.; Bremer, E. Molecular determinants for substrate specificity of the ligand-binding protein OpuAC from Bacillus subtilis for the compatible solutes glycine betaine and proline betaine (2006), J. Mol. Biol., 357, 592-606.
Organisms: Bacillus subtilis
Substrates and products: ATP + H2O + glycine betaine/out -> ADP + phosphate + glycine betaine/in; ATP + H2O + proline betaine/out -> ADP + phosphate + proline betaine/in
Localisation: membrane
Subunits: monomer (substrate-binding domain, 1 * 28000, SDS-PAGE)
Molecular weight: 28000 Da (substrate-binding domain, 1 * 28000, SDS-PAGE)
Crystal structure: by hanging-drop method, structures of substrate-binding domain in complex with glycine betaine solved at 2.0 A resolution and in complex with glycine proline at 2.8 A resolution, structures show a substrate-binding protein-dependent-typical class II fold, structural differences of complexes occur within the ligand-binding pocket as well as across the domain-domain interface, explaining the differences in affinity of the substrate-binding domain-glycine betaine complex with KD = 0.017 mM, and substrate-binding domain-proline betaine complex with KD = 0.295 mM
Cloning: substrate-binding domain into vector pBKB76, expression in Escherichia coli BL21 (DE3)
Purification: substrate-binding domain, to apparent homogeneity

Horn, C.; Jenewein, S.; Sohn-Boesser, L.; Bremer, E.; Schmitt, L. Biochemical and structural analysis of the Bacillus subtilis ABC transporter OpuA and its isolated subunits (2005), J. Mol. Microbiol. Biotechnol., 10, 76-91.
Organisms: Bacillus subtilis, Lactococcus lactis
Substrates and products: ATP + H2O + glycine betaine/out -> ADP + phosphate + glycine betaine/in [Bacillus subtilis]; ATP + H2O + proline betaine/out -> ADP + phosphate + proline betaine/in [Bacillus subtilis]
Metals and ions: K+ (K+ binding site within the nucleotide-binding protein domain, stimulation of the nucleotide-binding protein domain 4fold higher than with Na+) [Bacillus subtilis]; Mg2+ (essential for effective binding) [Bacillus subtilis]; Na+ (stimulation of the nucleotide-binding protein domain 4fold lower than with K+) [Bacillus subtilis]
Activators (+): nucleotide-binding protein domain not stimulated by glycine betaine [Bacillus subtilis]; negatively charged lipid [Lactococcus lactis]; phosphate ion-containing buffer [Lactococcus lactis]
Localisation: cytosol (nucleotide-binding domain of the enzyme) [Bacillus subtilis]; membrane (transmembrane domain) [Bacillus subtilis]; membrane (transmembrane domain fused to the substrate-binding domain) [Lactococcus lactis]; periplasm (substrate-binding protein domain) [Bacillus subtilis]
Variants: deletion of the various Opu transport systems prevents thermoprotection by compatible solutes [Bacillus subtilis]
Subunits: dimer (nucleotide-binding protein domain, displays lower ATPase activity than the dimeric form) [Bacillus subtilis]; monomer (nucleotide-binding protein domain, displays higher ATPase activity than the dimeric form) [Bacillus subtilis]
Crystal structure: substrate-binding domain in complex with glycine betaine solved at 2.0 A resolution and in complex with glycine proline at 2.8 A resolution [Bacillus subtilis]
Cloning: nucleotide-binding protein domain cloned as an N- or C-terminal His-tagged fusion protein and overexpressed in Escherichia coli BL21 (DE3) under the control of an arabinose-inducible promoter, overexpression of the transmembrane domain only possible in Walker strains BL21(DE3)C41 and C43 under the control of an ITPG- or arabinose-inducible promoter as N- and C-terminal His- and Strep-tagged versions [Bacillus subtilis]
Purification: by affinity tag as first step and gel filtration [Bacillus subtilis]
Application: osmotic control of the OpuA operon allows the cell to sensitively adjust the number of the OpuA transporter to the physiological need of the cell [Bacillus subtilis]

Chen, C.; Beattie, G.A. Characterization of the osmoprotectant transporter OpuC from Pseudomonas syringae and demonstration that cystathionine-beta-synthase domains are required for its osmoregulatory function (2007), J. Bacteriol., 189, 6901-6912.
Organisms: Pseudomonas syringae
Natural substrates and products: ATP + H2O -> ADP + phosphate
Substrates and products: ATP + H2O + glycine betaine/out -> ADP + phosphate + glycine betaine/in (enhanced osmoprotection found to be correlated with higher capacity for choline uptake than for glycine uptake, broad substrate specificity including acetylcholine, carnitine, and proline betaine determined, cystathionine-beta-synthase domains shown to be essential for osmoregulatory function)
Inhibitors (-): competition assays performed, compounds inhibiting the uptake of choline and glycine betaine summarized
KM: 0.0037 mM for glycine betaine (kinetics of OpuC-mediated uptake, in 50 mM of phosphate buffer containing 0.5 M of NaCl, 0.2% glucose, pH 7, low-affinity transport of choline determined)
Specific activity: osmoprotection assays and transport assays applied, kinetic studies with radiolabeled substrates performed, OpuC identified as sole transporter for glycine betaine and as one of multiple transporters for choline under high osmolarity, close relation to OpuC transporters of Bacillus subtilis and Listeria monocytogenes determined, cystathionine-beta-synthase domain identification and homology search performed
Variants: deletion mutants of OpuC generated, complementation of deletion mutants shown
Cloning: expressed in Escherichia coli, DH5-alpha used as host for cloning, MG1655 used as host for mutagenesis
Purification: gel filtration, recombinant protein

Enzyme: EC 7.6.2.9: ABC-type quaternary amine transporter.
Class: Translocases > Catalysing the translocation of other compounds > Linked to the hydrolysis of a nucleoside triphosphate
Synonyms: OpuA, OpuB, OpuC, OpuD, glycine betaine porter II, Quaternary-amine-transporting ATPase, BetTA.halophytica, ABC transporter, glycine betaine/carnitine/choline-binding protein, OpuCC, OpuBC, ProU, glycine betaine-binding protein, OpuAC, OpuF, OpuF transporter, glycine betaine transport system permease protein, OpuAB, glycine betaine-binding protein OpuAC, glycine/betaine ABC transporter, N288_21525, N288_21505, N288_25665, proW, glycine betaine transporter membrane protein, proline/betaine ABC transporter permease
KEGG pathways: Biosynthesis of secondary metabolites; Purine metabolism
Van der Heide 2000, Protein: OpuA [Lactococcus lactis, Lactococcus lactis OpuA]
Van der Heide 2000, Names used: OpuA [Lactococcus lactis]
May 1986, Protein: K-12
Kempf 1995, Protein: OpuA [Bacillus subtilis, Bacillus subtilis OpuA]
Kempf 1997, Protein: OpuB and OpuC
Kempf 1997, Names used: OpuB (opuB and opuC operons each encode a binding protein-dependent ABC transport system); OpuC (opuB and opuC operons each encode a binding protein-dependent ABC transport system)
Obis 1999, Protein: OpuA [Lactococcus lactis, Lactococcus lactis OpuA]
Gerhardt 2000, Names used: glycine betaine porter II
Kappes 1996, Protein: three transport systems for the osmoprotectant glycine betaine: OpuA, OpuC and Opu D
Kappes 1996, Names used: OpuD
van der Heide 2001, Names used: OpuA
Romeo 2003, Protein: subspecies cremonis, strain MG1363
Wemekamp-Kamphuis 2004, Names used: OpuB [Listeria monocytogenes]; OpuC [Listeria monocytogenes]
Laloknam 2006, Protein: ApBetT (Q0PCR9)
Laloknam 2006, Names used: BetTA.halophytica
Horn 2005a, Names used: OpuA
Holtmann 2004, Protein: wild-type strain JH642, mutant strains RMKB24, RMKB34, RMKB22, and RMKB33
Holtmann 2004, Names used: OpuA; OpuC; OpuD
Cetin 2004, Names used: OpuC [Listeria monocytogenes]
Mahmood 2006, Protein: opuAA (Q9KIF7) (strain Opu401) [Lactococcus lactis, Lactococcus lactis IL1403]
Mahmood 2006, Names used: OpuA [Lactococcus lactis]
Horn 2006, Names used: OpuA
Horn 2005b, Names used: OpuA [Bacillus subtilis, Lactococcus lactis]
Chen 2007, Protein: opuCA (Q87WH5) (ATP-binding protein, gene PSPTO4575, OpuCA; pv. tomato, strain DC3000)
Chen 2007, Names used: OpuC